Dnm1l: innate immunity interactions
Curated in InnateDB. Organism: Mus musculus.

Complex of 3 interactors (physical association). anti bait coimmunoprecipitation, macrophage, bone marrow, PMID 25326752
Eed interacts with Dnm1l (physical association). coimmunoprecipitation, stem cell, embryo, PMID 24457600; affinity chromatography technology, PMID 24457600